Pathway: L-threonine biosynthesis
Organism: Ralstonia pickettii (strain 12J)

Class: Amino-acid biosynthesis

Sub-pathway: L-threonine from L-aspartate
Step 4 of 5: Homoserine kinase, gene thrB (Rpic_2438), UniProt B2U942, EC 2.7.1.39
  L-homoserine + ATP = O-phospho-L-homoserine + ADP + H(+) [RHEA:13985]
  Evidence for the pathway: by sequence model
